Pcgf2 (MGI:MGI:99161)
Organism: Mus musculus
Type: Gene Ontology causal activity model

Annotated activities:
- Pcgf2 has chromatin binding; input Hoxc6 [direct assay: PMID 15741318]
- Pcgf2 has chromatin binding; input Hoxb8 [direct assay: PMID 15741318, PMID 16687444]
- Pcgf2 has chromatin binding; input Hoxb1 [direct assay: PMID 15741318]
- Pcgf2 has chromatin binding; input Hoxb4 [direct assay: PMID 15741318]
- Pcgf2 has chromatin binding; input Hoxb6 [direct assay: PMID 15741318]
- Pcgf2 has chromatin binding; input Hoxa5 [direct assay: PMID 15741318]
- Pcgf2 has chromatin binding; input Hoxb3 [direct assay: PMID 15741318]
- Pcgf2 acts causally upstream of or within in utero embryonic development [genetic interaction: PMID 11290297]
- Pcgf2 acts causally upstream of or within cellular response to hydrogen peroxide [direct assay: PMID 20808772]
- Pcgf2 acts causally upstream of or within anterior/posterior pattern specification (occurs in axial skeleton) [genetic interaction: PMID 15741318]
- Pcgf2 acts causally upstream of or within embryonic skeletal system development [genetic interaction: PMID 11290297]
- Pcgf2 acts causally upstream of or within negative regulation of transcription by RNA polymerase II (occurs in embryo; input Hoxb6) [genetic interaction: PMID 11290297]
- Pcgf2 acts causally upstream of or within chromatin organization [genetic interaction: PMID 16687444]
- Pcgf2 acts causally upstream of or within negative regulation of apoptotic signaling pathway [genetic interaction: PMID 11290297]
- Pcgf2 acts causally upstream of or within embryonic skeletal system morphogenesis [genetic interaction: PMID 11290297]
- Pcgf2 has not ubiquitin-protein transferase activator activity [direct assay: PMID 16359901]
- Pcgf2 has protein binding; input Sf3b1 [physical interaction: PMID 15741318]
- Pcgf2 has protein binding; input Rnf2 [physical interaction: PMID 12183370]
- Pcgf2 has protein binding; input Phc2 [physical interaction: PMID 12034499]
Other statements:
- Pcgf2 (located in nuclear body) [direct assay: PMID 12183370]
- Pcgf2 (located in nucleus) [direct assay: PMID 12034499]
- Pcgf2 (located in sex chromatin) [direct assay: PMID 15525528]
- Pcgf2 (part of PRC1 complex) [direct assay: PMID 16359901]